Organism: Rattus norvegicus
Source: PhosphoSitePlus regulatory sites

Modified sites with a known effect (6):
- Y879 phosphorylation: LDIDETEyHADGGKV | domain PK_Tyr_Ser-Thr | function: molecular association, regulation; phosphorylation | process: cell growth, altered | protein binding: EGFR (induced) | PMID 15163624; 9671404
- Y1114 phosphorylation: DLSPLQRySEDPTLP | function: molecular association, regulation | protein binding: EGFR (induced) | PMID 15163624
- Y1141 phosphorylation: ACSPQPEyVNQSEVQ | function: molecular association, regulation | protein binding: GRB2 (induced) | note: This site can mediate transforming signals. | PMID 11500516
- Y1223 phosphorylation: SPAFDNLyYWDQNSS | function: molecular association, regulation | process: apoptosis, altered | protein binding: SHC1 (disrupted) | note: inhibits apoptosis | PMID 19826412
- Y1224 phosphorylation: PAFDNLYyWDQNSSE | function: molecular association, regulation | process: apoptosis, altered | protein binding: SHC1 (disrupted); SHC1 (induced) | note: inhibits apoptosis; This site can mediate transforming signals. | PMID 11500516; 19826412
- Y1250 phosphorylation: PTAENPEyLGLDVPV | function: molecular association, regulation | process: cell growth, altered | protein binding: EGFR (induced); Chk1 (induced) | PMID 1354355; 15163624; 9461599

Protein: Erbb2 (erb-b2 receptor tyrosine kinase 2)
Protein type: EC 2.7.10.1; KINASE; Kinase, protein; Membrane protein, integral; Oncoprotein; Protein kinase, TK; Protein kinase, tyrosine (receptor)
UniProt: P06494
